MNXR151240: enoyl-CoA hydratase 2

Reaction: (2E)-octenoyl-CoA (MNXM1106007) + H2O (WATER) = (3R)-hydroxyoctanoyl-CoA (MNXM31570)
Mass and charge balanced.
Compounds:
- (2E)-octenoyl-CoA (MNXM1106007; chebi:62242), C29H44N7O17P3S, charge -4, SMILES CCCCC/C=C/C(=O)SCCNC(=O)CCNC(=O)[C@H](O)C(C)(C)COP(=O)([O-])OP(=O)([O-])OC[C@H]1O[C@@H](N2C=NC3=C2N=CN=C3N)[C@H](O)[C@@H]1OP(=O)([O-])[O-]
- H2O (WATER; mnx:WATER), H2O, charge 0, SMILES [H]O[H]
- (3R)-hydroxyoctanoyl-CoA (MNXM31570; chebi:74279), C29H46N7O18P3S, charge -4, SMILES CCCCC[C@@H](O)CC(=O)SCCNC(=O)CCNC(=O)[C@H](O)C(C)(C)COP(=O)([O-])OP(=O)([O-])OC[C@H]1O[C@@H](N2C=NC3=C2N=CN=C3N)[C@H](O)[C@@H]1OP(=O)([O-])[O-]
EC numbers: 4.2.1.119 (enoyl-CoA hydratase 2)

The same reaction in each source database:
- MetaCyc RXN-14276: (R)-3-hydroxyoctanoyl-CoA <= (2E)-oct-2-enoyl-CoA + H2O
- Rhea 40187: (2E)-octenoyl-CoA + H2O = (3R)-hydroxyoctanoyl-CoA
- SABIO-RK 13239: H2O + trans-Oct-2-enoyl-CoA = (R)-3-Hydroxyoctanoyl-CoA
- ModelSEED rxn42868: (R)-3-Hydroxycapryloyl-CoA = H2O + (2E)-Octenoyl-CoA
